Urea cycle in Ovis aries (Sheep)

Class: Nitrogen metabolism

Sub-pathway: L-citrulline from L-ornithine and carbamoyl phosphate
Step 1 of 1: Ornithine transcarbamylase, mitochondrial, gene OTC, UniProt P84010, EC 2.1.3.3
  L-citrulline + phosphate + H(+) => carbamoyl phosphate + L-ornithine [RHEA:19513] PMID:14527149
  Regulation: Negatively regulated by lysine acetylation.
  Location: Mitochondrion matrix
  Function: Catalyzes the second step of the urea cycle, the condensation of carbamoyl phosphate with L-ornithine to form L-citrulline (PubMed:14527149). The urea cycle ensures the detoxification of ammonia by converting it to urea for excretion (Probable).
  Evidence for the pathway: curator inference (PMID:14527149)
